# Aldehyde dehydrogenase
Organism: Homo sapiens
Source: UniProt family, family

Members (16):
- ALDH16A1, ALDH1A1, ALDH1A2, ALDH1A3, ALDH1B1, ALDH2, ALDH3A1, ALDH3A2, ALDH3B1, ALDH3B2, ALDH4A1, ALDH5A1, ALDH6A1, ALDH7A1, ALDH8A1, ALDH9A1